Curated chemical-gene interactions, Comparative Toxicogenomics Database
Organism: Mus musculus

The compound results in increased expression of mRNA:
- Gata3, Ifng, Il10, Il2, Il4, Tbx21 (PMID 18550019)

Effects on cell and tissue processes:
- the compound results in increased immunoglobulin production involved in immunoglobulin-mediated immune response, in Serum (PMID 18550019)
- the compound results in increased positive regulation of T-helper 1 cell cytokine production, in Th1 Cells (PMID 18550019)
- the compound results in increased positive regulation of T-helper 2 cell cytokine production, in Th2 Cells (PMID 18550019)

Compound: platycodigenin 3-O-(glucopyranosyl-(1-3)-glucopyranosyl)-28-O-(apiofuranosyl-(1-3)-xylopyranosyl-(1-4)-rhamnopyranosyl-(1-2)-arabinopyranoside) (MeSH C548432)
